A human gene variant entry

Variations
  mutations; OmimVar: 601723

Networks
  WNT signaling (nt06505)

Diseases
  Microphthalmia (H01027)

This variant is FZD5 mutation.
KEGG variant 7855v1, Homo sapiens
Type: Loss of function
Gene: FZD5  frizzled-5 precursor

References
  Liu C et al. A secreted WNT-ligand-binding domain of FZD5 generated by a frameshift mutation causes autosomal dominant coloboma. Hum Mol Genet 25:1382-91 (2016) doi:10.1093/hmg/ddw020
